Reaction: 1,2-Diacyl-sn-glycerol(20:5(5Z,8Z,11Z,14Z,17Z)/18:2(9Z,12Z)) + H2O = 1-acylglycerol (20:5(5Z,8Z,11Z,14Z,17Z)) + (9Z,12Z)-octadecadienoate
Not balanced or not checked.
Compounds:
- 1,2-Diacyl-sn-glycerol(20:5(5Z,8Z,11Z,14Z,17Z)/18:2(9Z,12Z)) (MNXM1091570; biggM:12dgr205n3182n6)
- H2O (WATER; mnx:WATER), H2O, charge 0, SMILES [H]O[H]
- 1-acylglycerol (20:5(5Z,8Z,11Z,14Z,17Z)) (MNXM1093336; biggM:mag205n3)
- (9Z,12Z)-octadecadienoate (MNXM1108069; chebi:30245), C18H31O2, charge -1, SMILES CCCCC/C=C\C/C=C\CCCCCCCC(=O)[O-]

The same reaction in each source database:
- BiGG: H+ + Linoleic acid (all cis C18:2) n-6 + 1-acylglycerol (20:5(5Z,8Z,11Z,14Z,17Z)) = H2O H2O + 1,2-Diacyl-sn-glycerol(20:5(5Z,8Z,11Z,14Z,17Z)/18:2(9Z,12Z))

Names: Diacylglycerol acylhydrolase (20:5(5Z,8Z,11Z,14Z,17Z)/18:2(9Z,12Z))

Source identifiers: BiGG DAGAH_EPA_LNA_c
MetaNetX MNXR155494
